esculetin
Sus scrofa, Comparative Toxicogenomics Database, MeSH C007628

Esculetin results in increased expression of mRNA:
- CYP1A2 (PMID 24176340)

Effects on cell and tissue processes:
- esculetin results in increased negative regulation of cell population proliferation, in Testis, Sertoli Cells, Cell Line (PMID 39278285)
- esculetin results in increased negative regulation of mitochondrial membrane potential, in Testis, Sertoli Cells, Cell Line (PMID 39278285)
- esculetin results in increased positive regulation of apoptotic process, in Testis, Sertoli Cells, Cell Line (PMID 39278285)
- esculetin results in increased positive regulation of reactive oxygen species biosynthetic process, in Testis, Sertoli Cells, Cell Line (PMID 39278285)
